Organism: Homo sapiens
Location: Cell membrane; Multi-pass membrane protein
General function: Involved in G-protein coupled receptor protein signaling pathway
Specific function: Inhibits neurotransmitter release by reducing calcium ion currents and increasing potassium ion conductance. Receptor for beta-endorphin
Domains: 7tm_1 (PF00001)

## Associated metabolites
Calcium; Loperamide; Codeine (PMID 15509185, 17620111, 8306082, 11752352); Tramadol (PMID 10961373, 10991912, 1309873, 15509185, 16793069, 11752352, 17380034, 8955860); Morphine (PMID 16530171, 16580639, 16580848, 16682505, 11752352); Methadone (PMID 17139284, 17016423, 11933204, 17850768, 14991152); Oxycodone (PMID 17525040, 18039433, 19474215); Levallorphan (PMID 8968334, 7723747, 9016350, 8819494, 9862398); Butorphanol (PMID 10381785, 12127012, 12470863, 15942128, 8968334, 8746803, 9399970, 7705457, 17909753); Propoxyphene (PMID 11752352, 10690289, 6249436, 9399970, 7562497, 19604717, 10379623); Pentazocine (PMID 3419842, 6094791, 8042002, 8968334, 2286420); Naltrexone (PMID 11752352, 19068776, 18354714, 17918759, 17661275, 17487229, 9673788); Sufentanil (PMID 11299311, 1688220, 2847746, 3014923, 6131653, 11752352); Alfentanil (PMID 10955836, 15694871, 16906017, 11240090, 11752352); Fentanyl (PMID 15589524, 16114980, 16332149, 16376082, 16797997, 11752352, 19403616); Nalbuphine (PMID 10844102, 8388112, 9084061, 9399970, 18425947, 16517095, 19403853, 15602503, 18810678, 17407276); Levorphanol (PMID 12975489, 17039381); Remifentanil (PMID 16114980, 16332149, 8694317, 9066316, 11752352, 9103501, 8875131); Anileridine (PMID 17139284, 17016423, 11752352); Hydrocodone (PMID 11752352, 10640321, 16291875, 2849950, 14600248, 20665209, 18606504); Diphenoxylate (PMID 11752352, 18192961, 10202212, 8583364, 8386327); Naloxone (PMID 12566163, 12799988, 12842269, 12887410, 12909198, 11752352, 18354714, 17918759, 17367258); Oxymorphone (PMID 9712193, 17006080, 17595308, 10854833, 16343768, 11752352); Dezocine (PMID 9399970, 11702089, 10958085, 12513698, 9972766, 1361946); Levomethadyl Acetate (PMID 9360954, 2471291, 10911931, 11561100, 11752352); Methadyl Acetate (PMID 20163389, 6268422, 19153939, 11752352); Ethylmorphine (PMID 16530171, 16580639, 16580848, 16682505, 11752352); Alvimopan (PMID 17909271, 18373729, 16597533, 11752352, 15882122, 11755894); Etorphine

## Pathways
3-Methylthiofentanyl Action Pathway (SMP00679); Alfentanil Action Pathway (SMP00413); Alvimopan Action Pathway (SMP00685); Anileridine Action Pathway (SMP00674); Benzocaine Action Pathway (SMP00392); Bupivacaine Action Pathway (SMP00393); Buprenorphine Action Pathway (SMP00684); Carfentanil Action Pathway (SMP00414); Chloroprocaine Action Pathway (SMP00394); Citalopram Action Pathway (SMP00424); Cocaine Action Pathway (SMP00395); Codeine Action Pathway (SMP00405); Codeine Metabolism Pathway (SMP00621); Desipramine Action Pathway (SMP00423); Dezocine Action Pathway (SMP00676); Dibucaine Action Pathway (SMP00396); Dihydromorphine Action Pathway (SMP00689); Dimethylthiambutene Action Pathway (SMP00680); Diphenoxylate Action Pathway (SMP00675); Escitalopram Action Pathway (SMP00425); Ethylmorphine Action Pathway (SMP00681); Fentanyl Action Pathway (SMP00415); Fluoxetine Action Pathway (SMP00426); Heroin Action Pathway (SMP00407); Heroin Metabolism Pathway (SMP00623); Hydrocodone Action Pathway (SMP00411); Hydromorphone Action Pathway (SMP00410); Imipramine Action Pathway (SMP00422); Ketobemidone  Action Pathway (SMP00690); Levallorphan Action Pathway (SMP00683); Levobupivacaine Action Pathway (SMP00397); Levomethadyl Acetate Action Action Pathway (SMP00677); Levorphanol Action Pathway (SMP00673); Lidocaine (Local Anaesthetic) Action Pathway (SMP00398); Mepivacaine Action Pathway (SMP00399); Methadone Action Pathway (SMP00408); Methadone Metabolism Pathway (SMP00624); Methadyl Acetate Action Pathway (SMP00678); Morphine Action Pathway (SMP00406); Morphine Metabolism Pathway (SMP00622); Nalbuphine Action Pathway (SMP00691); Naloxone Action Pathway (SMP00688); Naltrexone Action Pathway (SMP00687); Nicotine Action Pathway (SMP00431); Oxybuprocaine Action Pathway (SMP00400); Oxycodone Action Pathway (SMP00409); Oxymorphone Action Pathway (SMP00412); Pentazocine Action Pathway (SMP00686); Prilocaine Action Pathway (SMP00401); Procaine Action Pathway (SMP00402); Proparacaine Action Pathway (SMP00403); Propoxyphene Action Pathway (SMP00672); Remifentanil Action Pathway (SMP00416); Ropivacaine Action Pathway (SMP00404); Sufentanil Action Pathway (SMP00417); Tramadol Action Action Pathway (SMP00671)

## Gene Ontology
Component: membrane part; cell part; integral to membrane; intrinsic to membrane
Function: signal transducer activity; receptor activity; peptide receptor activity; peptide receptor activity, g-protein coupled; opioid receptor activity; mu-opioid receptor activity; molecular transducer activity
Process: signaling; signaling pathway; cell surface receptor linked signaling pathway; g-protein coupled receptor protein signaling pathway

## References
PMID 14574404, PMID 14702039, PMID 15489334, PMID 7905839, PMID 7957926, PMID 7891175, PMID 12589820, PMID 15893644, PMID 19077058, PMID 10393893, PMID 7488213, PMID 16542645, PMID 9399694, PMID 9689128

Protein: Mu-type opioid receptor (gene OPRM1, UniProt P35372, HMDBP02643, locus 6q24-q25); also called M-OR-1, MOP, MOR-1, Mu opiate receptor, Mu opioid receptor, hMOP